Release of eIF4E
Signed pathway graph from Reactome. Organism: Homo sapiens.
Genes (2): EIF4E, EIF4EBP1

- ATP activates or gives rise to (+) ADP; eIF4E:4E-BP1-P
- eIF4E:4E-BP activates or gives rise to (+) ADP; eIF4E:4E-BP1-P
- Activated mTORC1 activates or gives rise to (+) eIF4E:4E-BP1-P
- EIF4E is released or formed from eIF4E:4E-BP1-P
- EIF4EBP1 is released or formed from eIF4E:4E-BP1-P